Receptor-type tyrosine-protein phosphatase F (gene PTPRF, UniProt P10586, HMDBP08943, locus 1p34); also called LAR, Leukocyte common antigen related

Organism: Homo sapiens
Type: enzyme
EC: 3.1.3.48
Location: Membrane; Single-pass type I membrane protein
General function: Involved in phosphatase activity
Specific function: Possible cell adhesion receptor. It possesses an intrinsic protein tyrosine phosphatase activity (PTPase). The first PTPase domain has enzymatic activity, while the second one seems to affect the substrate specificity of the first one.
Domains: I-set (PF07679), fn3 (PF00041), Y_phosphatase (PF00102)

Reactions:
Protein tyrosine phosphate + Water = protein tyrosine + Phosphate (experimental data)

Pathways:
Adherens junction (map04520); Cell adhesion molecules (map04514); Insulin signaling pathway (map04910)

Associated metabolites:
Phosphate; Water

Gene Ontology:
Biological process: negative regulation of cell proliferation; regulation of synapse structure and activity; negative regulation of insulin receptor signaling pathway; positive regulation of neuron apoptotic process; negative regulation of cytokine-mediated signaling pathway; positive regulation of dendrite morphogenesis; transmembrane receptor protein tyrosine phosphatase signaling pathway; homophilic cell adhesion; negative regulation of cell projection organization; negative regulation of epidermal growth factor receptor signaling pathway; negative regulation of nerve growth factor receptor signaling pathway; cell adhesion
Cellular component: excitatory synapse; integral to plasma membrane; neuronal cell body; endosome; growth cone
Function: phosphatase activity; phosphoprotein phosphatase activity; phosphoric ester hydrolase activity; hydrolase activity; protein tyrosine phosphatase activity; catalytic activity; hydrolase activity, acting on ester bonds
Molecular function: transmembrane receptor protein tyrosine phosphatase activity; heparin binding; phosphate ion binding
Process: protein amino acid dephosphorylation; dephosphorylation; phosphate metabolic process; phosphorus metabolic process; cellular metabolic process; metabolic process

References:
PMID 19349973, PMID 15489334, PMID 16710414, PMID 16335952, PMID 1695146, PMID 9624153, PMID 2972792, PMID 15491607, PMID 2554325, PMID 10338209